Organism: Prochlorococcus marinus str. MIT 9313
Source: RegPrecise 3
Regulator type: Transcription factor
Regulation mode: repressor
Size: 1 genes in 1 operons
Method: comparative genomics reconstruction; positions are relative to the first gene's start codon

Regulated operons:
- nrdJ. Sites: GCACTGTCGATGGTGT at -9 (score 5); ACACcATgagTgGcGg at 20 (score 3.9). Genes: nrdJ (PMT0793): ribonucleotide reductase (Class II).

Regulon: NrdR regulon
Biological process: Deoxyribonucleotide biosynthesis
Effector: Deoxyribonucleotides
Regulator family: NrdR
Regulator locus tag: PMT1667
Regulog: NrdR - Cyanobacteria
